Glycerophospholipid metabolism in Salmonella paratyphi A (strain AKU_12601)

Class: Membrane lipid metabolism

Member: Glycerol-3-phosphate dehydrogenase [NAD(P)+], gene gpsA (SSPA3315), UniProt B5BHY3, EC 1.1.1.94
  dihydroxyacetone phosphate + NADH + H(+) => sn-glycerol 3-phosphate + NAD(+) [RHEA:11092]
  dihydroxyacetone phosphate + NADPH + H(+) => sn-glycerol 3-phosphate + NADP(+) [RHEA:11096]
  Location: Cytoplasm
  Function: Catalyzes the reduction of the glycolytic intermediate dihydroxyacetone phosphate (DHAP) to sn-glycerol 3-phosphate (G3P), the key precursor for phospholipid synthesis.
  Evidence for the pathway: by sequence model
